Pathway: L-arginine biosynthesis
Organism: Acinetobacter baumannii (strain AB0057)

Class: Amino-acid biosynthesis

Sub-pathway: L-arginine from L-ornithine and carbamoyl phosphate
Step 3 of 3: Argininosuccinate lyase, gene argH (AB57_0347), UniProt B7I338, EC 4.3.2.1
  2-(N(omega)-L-arginino)succinate = fumarate + L-arginine [RHEA:24020]
  Location: Cytoplasm
  Evidence for the pathway: by sequence model

Sub-pathway: N(2)-acetyl-L-ornithine from L-glutamate
Step 2 of 4: Acetylglutamate kinase, gene argB (AB57_0936), UniProt B7I7U4, EC 2.7.2.8
  N-acetyl-L-glutamate + ATP = N-acetyl-L-glutamyl 5-phosphate + ADP [RHEA:14629]
  Location: Cytoplasm
  Evidence for the pathway: by sequence model
Step 3 of 4: N-acetyl-gamma-glutamyl-phosphate reductase, gene argC (AB57_2247), UniProt B7I933, EC 1.2.1.38
  N-acetyl-L-glutamate 5-semialdehyde + phosphate + NADP(+) = N-acetyl-L-glutamyl 5-phosphate + NADPH + H(+) [RHEA:21588]
  Location: Cytoplasm
  Function: Catalyzes the NADPH-dependent reduction of N-acetyl-5-glutamyl phosphate to yield N-acetyl-L-glutamate 5-semialdehyde.
  Evidence for the pathway: by sequence model
